D-ribose degradation in Staphylococcus aureus (strain MSSA476)

Class: Carbohydrate metabolism

Sub-pathway: D-ribose 5-phosphate from beta-D-ribopyranose
Step 1 of 2: D-ribose pyranase, gene rbsD (SAS0246), UniProt Q6GCK3, EC 5.4.99.62
  beta-D-ribopyranose = beta-D-ribofuranose [RHEA:25432]
  Location: Cytoplasm
  Evidence for the pathway: by sequence model
